A compound

[Properties]
  Formula: C16H26N2O15P2
  Exact mass: 548.0808
  Mol weight: 548.33

[Reactions]
  this compound + NADP+ <=> dTDP-4-dehydro-beta-L-rhamnose + NADPH + H+ (R02777, EC 1.1.1.133)
  this compound <=> dTDP-L-dihydrostreptose (R05516)
  alpha-D-Galactosyl-diphosphoundecaprenol + this compound <=> alpha-L-Rhamnosyl-(1->3)-alpha-D-galactosyl-diphosphoundecaprenol + dTDP (R08857, EC 2.4.1.-)
  this compound + NADP+ <=> dTDP-4-oxo-6-deoxy-D-glucose + NADPH + H+ (R08935, EC 1.1.1.-)
  this compound + N-Acetyl-alpha-D-glucosaminyl-diphospho-trans,octacis-decaprenol <=> dTDP + alpha-L-Rhamnopyranosyl-(1->3)-N-acetyl-alpha-D-glucosaminyl-diphospho-trans,octacis-decaprenol (R10175, EC 2.4.1.289)
  dTDP-6-deoxy-beta-L-talose <=> this compound (R10279, EC 5.1.3.25)
  this compound + 8-Demethyltetracenomycin C <=> dTDP + 8-Demethyl-8-alpha-L-rhamnosyltetracenomycin C (R10955, EC 2.4.1.331)
  S-Adenosyl-L-methionine + this compound <=> S-Adenosyl-L-homocysteine + dTDP-3-O-methyl-beta-L-rhamnose (R11469, EC 2.1.1.-)
  this compound + GlcNAc-pyrophosphoryldecaprenol <=> dTDP + Rhamnosyl-N-acetyl-glucosaminyl-decaprenyl diphosphate (R12077, EC 2.4.1.289)
  this compound + alpha-D-Galactosyl-diphospho-ditrans,octacis-undecaprenol <=> dTDP + G13156 (R12739, EC 2.4.1.377)
  this compound + G13160 <=> dTDP + G13154 (R12743, EC 2.4.1.381)

[Pathways]
  Streptomycin biosynthesis (map00521)
  Polyketide sugar unit biosynthesis (map00523)
  O-Antigen nucleotide sugar biosynthesis (map00541)
  Arabinogalactan biosynthesis - Mycobacterium (map00572)
  Metabolic pathways (map01100)
  Biosynthesis of secondary metabolites (map01110)
  Biosynthesis of nucleotide sugars (map01250)

[Modules]
  dTDP-L-Rha biosynthesis, Glc-1P => dTDP-L-Rha (M00793)
  Galactofuranan biosynthesis, decaprenyl phosphate + UDP-GlcNAc (+ dTDP-Rha/UDP-Galf) => GL-5 (M00888)

[Classification]
  Nucleotide sugars [br08020.html] > Monosaccharides vs nucleotides

Name of this compound: dTDP-L-rhamnose
KEGG compound C03319
Also called: dTDP-6-deoxy-L-mannose; dTDP-6-deoxy-beta-L-mannose; dTDP-beta-L-rhamnose

[Cross-references]
  PubChem: 6171
  ChEBI: 15774
  PDB-CCD: TRH[PDBj]
  J-GLOBAL: J818.234E
